CD8A+CD8B
Organism: Homo sapiens

Ligands in cell-cell communication lists:
LCK (Tyrosine-protein kinase Lck): listed by CellChatDB (via LIANA), CellChatDB v2, CellPhoneDB (via LIANA), CellPhoneDB v5, Cellinker (via LIANA), LIANA consensus, OmniPath ligrecextra; LCK signalling; cell-cell contact; receptor-receptor; PMID 25427562